Organism: Serratia proteamaculans (strain 568)

Sub-pathway: CMP-3-deoxy-D-manno-octulosonate from 3-deoxy-D-manno-octulosonate and CTP
Step 1 of 1: 3-deoxy-manno-octulosonate cytidylyltransferase, gene kdsB (Spro_1719), UniProt A8GCI3, EC 2.7.7.38
  3-deoxy-alpha-D-manno-oct-2-ulosonate + CTP = CMP-3-deoxy-beta-D-manno-octulosonate + diphosphate [RHEA:23448]
  Location: Cytoplasm
  Evidence for the pathway: by sequence model

Pathway: CMP-3-deoxy-D-manno-octulosonate biosynthesis (nucleotide-sugar biosynthesis) in Serratia proteamaculans (strain 568).
